Varenicline
Mus musculus, Comparative Toxicogenomics Database, MeSH D000068580

Varenicline results in increased phosphorylation of protein:
- Mapk1, Mapk3, Rela (PMID 28202387)

Varenicline results in increased expression of mRNA:
- Cd36, Olr1 (PMID 28202387)

Varenicline results in increased expression of protein:
- Cd36, Olr1 (PMID 28202387)

Interactions in context:
- APOE protein affects the susceptibility to Varenicline (PMID 28202387)
- methyllycaconitine inhibits the reaction [Varenicline results in increased expression of CD36 mRNA] (PMID 28202387)
- methyllycaconitine inhibits the reaction [Varenicline results in increased expression of CD36 protein] (PMID 28202387)
- Varenicline binds to and results in decreased activity of [CHRNA4 protein binds to CHRNB2 protein] (PMID 20100906)
- methyllycaconitine inhibits the reaction [Varenicline results in increased phosphorylation of MAPK1 protein] (PMID 28202387)
- methyllycaconitine inhibits the reaction [Varenicline results in increased phosphorylation of MAPK3 protein] (PMID 28202387)
- methyllycaconitine inhibits the reaction [Varenicline results in increased expression of OLR1 mRNA] (PMID 28202387)
- methyllycaconitine inhibits the reaction [Varenicline results in increased expression of OLR1 protein] (PMID 28202387)
- methyllycaconitine inhibits the reaction [Varenicline results in increased phosphorylation of RELA protein] (PMID 28202387)
